MNXR164019: reaction in the MetaNetX namespace

Reaction: S-adenosyl-L-homocysteine (MNXM1102167) + H(+) (MNXM1) + an N,N,N-trimethylornithine lipid (MNXM743960) = S-adenosyl-L-methionine (MNXM1363767) + an N,N-dimethylornithine lipid (MNXM743959)
Mass and charge balanced.
Compounds:
- S-adenosyl-L-homocysteine (MNXM1102167; chebi:57856), C14H20N6O5S, charge 0, SMILES NC1=NC=NC2=C1N=CN2[C@@H]1O[C@H](CSCC[C@H]([NH3+])C(=O)[O-])[C@@H](O)[C@H]1O
- H(+) (MNXM1; mnx:PROTON), H, charge 1, SMILES [H+]
- an N,N,N-trimethylornithine lipid (MNXM743960; metacycM:NNN-Trimethyl-Ornithine-Lipid), C14H24N2O5*2, charge 0, SMILES [*]CC(=O)O[C@H](C[*])CC(=O)N[C@@H](CCC[N+](C)(C)C)C(=O)[O-]
- S-adenosyl-L-methionine (MNXM1363767; chebi:59789), C15H23N6O5S, charge 1, SMILES C[S+](CC[C@H]([NH3+])C(=O)[O-])C[C@H]1O[C@@H](N2C=NC3=C2N=CN=C3N)[C@H](O)[C@@H]1O
- an N,N-dimethylornithine lipid (MNXM743959; metacycM:NN-Dimethyl-Ornithine-Lipid), C13H22N2O5*2, charge 0, SMILES [*]CC(=O)O[C@H](C[*])CC(=O)N[C@@H](CCC[NH+](C)C)C(=O)[O-]

The same reaction in each source database:
- MetaCyc RXN-18676: S-adenosyl-L-methionine + an N,N-dimethylornithine lipid => an N,N,N-trimethylornithine lipid + S-adenosyl-L-homocysteine + H+
